Relations of Homo sapiens ENO2 in Recon X, through Pathway Commons
These relations were computed from reaction records, so a cited paper may support only one of the underlying steps.

ENO2 catalyses a step that follows the step catalysed by BPGM [PMID 5939, 254224, 2045099, 6626557, 21045285, 28245076 and 1 more]; NME1 [PMID 5939, 6626557, 8967971, 10585400]; NME1-NME2 [PMID 5939, 6626557, 8967971, 10585400]; NME2 [PMID 5939, 6626557, 8967971, 10585400]; NME3 [PMID 5939, 6626557, 8967971, 10585400]; NME4 [PMID 5939, 6626557, 8967971, 10585400]; NME5 [PMID 5939, 6626557, 8967971, 10585400]; NME6 [PMID 5939, 6626557, 8967971, 10585400]; NME7 [PMID 5939, 6626557, 8967971, 10585400]; PCK1 [PMID 5939, 2045099, 2981716, 6626557, 8325643, 13438893 and 3 more]; PGAM1 [PMID 5939, 254224, 2045099, 2462567, 2543188, 2846554 and 11 more]; PKLR [PMID 5939, 6626557, 8967971, 10585400]; PKM [PMID 5939, 6626557, 8967971, 10585400].
ENO2 catalyses a step that precedes the step catalysed by BPGM [PMID 5939, 254224, 2045099, 6626557, 21045285, 28245076 and 1 more]; NANS [PMID 5939, 2045099, 2462567, 3208766, 3529090, 4413246 and 4 more]; NME1 [PMID 5939, 6626557, 8967971, 10585400]; NME1-NME2 [PMID 5939, 6626557, 8967971, 10585400]; NME2 [PMID 5939, 6626557, 8967971, 10585400]; NME3 [PMID 5939, 6626557, 8967971, 10585400]; NME4 [PMID 5939, 6626557, 8967971, 10585400]; NME5 [PMID 5939, 6626557, 8967971, 10585400]; NME6 [PMID 5939, 6626557, 8967971, 10585400]; NME7 [PMID 5939, 6626557, 8967971, 10585400]; PGAM1 [PMID 5939, 254224, 2045099, 2543188, 6626557, 28245076 and 1 more]; PKLR [PMID 5939, 1896471, 2040271, 2045099, 2462567, 3126495 and 13 more]; PKM [PMID 5939, 1854723, 1896471, 2040271, 2045099, 2462567 and 14 more]; TMEM54 [PMID 5939, 6626557].
ENO2 controls consumption of 2-phosphonato-D-glycerate(3-) [PMID 5939, 2045099, 2462567, 3208766, 3529090, 4413246 and 3 more]; phosphoenolpyruvate [PMID 5939, 6626557].
ENO2 controls production of 2-phosphonato-D-glycerate(3-) [PMID 5939, 2045099, 6626557]; phosphoenolpyruvate [PMID 5939, 6626557].